Lemaire2004_BoneRemodeling_addRANKLandOPG (BioModels BIOMD0000000278, file lemaire04_addOPG_addRANKL.xml)

This a model from the article:
Modeling the interactions between osteoblast and osteoclast activities in bone remodeling.
Lemaire V, Tobin FL, Greller LD, Cho CR, Suva LJ. J Theor Biol.2004 Aug 7;229(3):293-309. 15234198,
Abstract:
We propose a mathematical model explaining the interactions between osteoblasts and osteoclasts, two cell types specialized in the maintenance of the bone integrity. Bone is a dynamic, living tissue whose structure and shape continuously evolves during life. It has the ability to change architecture by removal of old bone and replacement with newly formed bone in a localized process called remodeling. The model described here is based on the idea that the relative proportions of immature and mature osteoblasts control the degree of osteoclastic activity. In addition, osteoclasts control osteoblasts differentially depending on their stage of differentiation. Despite the tremendous complexity of the bone regulatory system and its fragmentary understanding, we obtain surprisingly good correlations between the model simulations and the experimental observations extracted from the literature. The model results corroborate all behaviors of the bone remodeling system that we have simulated, including the tight coupling between osteoblasts and osteoclasts, the catabolic effect induced by continuous administration of PTH, the catabolic action of RANKL, as well as its reversal by soluble antagonist OPG. The model is also able to simulate metabolic bone diseases such as estrogen deficiency, vitamin D deficiency, senescence and glucocorticoid excess. Conversely, possible routes for therapeutic interventions are tested and evaluated. Our model confirms that anti-resorptive therapies are unable to partially restore bone loss, whereas bone formation therapies yield better results. The model enables us to determine and evaluate potential therapies based on their efficacy. In particular, the model predicts that combinations of anti-resorptive and anabolic therapies provide significant benefits compared with monotherapy, especially for certain type of skeletal disease. Finally, the model clearly indicates that increasing the size of the pool of preosteoblasts is an essential ingredient for the therapeutic manipulation of bone formation. This model was conceived as the first step in a bone turnover modeling platform. These initial modeling results are extremely encouraging and lead us to proceed with additional explorations into bone turnover and skeletal remodeling.
This model is an extension of the core model in which, RANKLs (I_L) are being added constantly from day 20 at 10000pM/day and Osteoprotegerin-OPGs (I_O) being added constantly 60 days later (i.e at day 80) at 90000pM/day. The model reproduces (Figure 9 of the curation figure), the last plot of Figure 2C of the reference publication.

Compartments: Compartment (size 1)

Species
- Responding_Osteoblasts: symbol R; initial 0.0007734
- Active_Osteoblasts: symbol B; initial 0.0007282
- Active_Osteoclasts: symbol C; initial 0.0009127

Rules and equations
- I_O = {90000 if time >= 80; otherwise 0}
- I_L = {10000 if time >= 20; otherwise 0}
- D_B = f0 * d_B
- Phi_C = (C + f0 * C_s) / (C + C_s)
- Phi_L = k3 / k4 * K_L_P * Phi_P * B / (1 + k3 * K / k4 + k1 / (k2 * kO) * (I_O + K_O_P * R / Phi_P)) * (1 + I_L / r_L)
- Phi_P = (Pbar + P_O) / (Pbar + P_S)
- Pbar = I_P / k_P
- P_O = S_P / k_P
- P_S = k6 / k5
- d(R)/dt = D_R * Phi_C - D_B * R / Phi_C
- d(B)/dt = D_B * R / Phi_C - k_B * B
- d(C)/dt = D_C * Phi_L - D_A * Phi_C * C

Parameters
C_s = 0.005; D_A = 0.7; d_B = 0.7; D_C = 0.0021; D_R = 0.0007; f0 = 0.05; I_P = 0; K = 10; k1 = 0.01; k2 = 10; k3 = 0.00058; k4 = 0.017
k5 = 0.02; k6 = 3; k_B = 0.189; K_L_P = 3e+06; kO = 0.35; K_O_P = 200000; k_P = 86; r_L = 1000; S_P = 250